ginkgotoxin biosynthesis

Organisms with evidence: Escherichia coli str. K-12 substr. MG1655
Source: MetaCyc
The source copy stores no step order; order and directions below are inferred from shared metabolites.

Reactions in order:
1. pyridoxal 5'-phosphate + a reduced unknown electron carrier => pyridoxine 5'-phosphate + an oxidized unknown electron carrier (RXN-20906)
   no enzyme is linked to this step in the database
2. pyridoxine 5'-phosphate + H2O => pyridoxine + phosphate (EC 3.1.3.74; RXN-14181)
   enzyme: pyridoxine-5'-phosphate phosphatase [Escherichia coli], encoded by phoA (b0383); located in periplasm (sensu Gram-negative Bacteria)
3. pyridoxine + S-adenosyl-L-methionine => ginkgotoxin + S-adenosyl-L-homocysteine + H+ (EC 2.1.1.-; RXN-20798)
   enzyme: pyridoxine O-methylation, gene not recorded

Genes (1): phoA

Identifier: PWY-8077
Pathway class: Pyrrolidine, Piperidine and Pyridine Alkaloid Biosynthesis; Toxin Biosynthesis
Expected taxonomic range: Spermatophyta
